Pathway figure: Working model of the molecular mechanisms of HDACi (e.g., abexinostat) on human skeletal (mesenchymal) stem cell differentiation into adipocytes and osteoblasts
Paper: Epigenetic Library Screen Identifies Abexinostat as Novel Regulator of Adipocytic and Osteoblastic Differentiation of Human Skeletal (Mesenchymal) Stem Cells. Dalia Ali, et al. Stem Cells Transl Med. 2016 Aug;5(8):1036-1047. PMC4954455, F6
Automatic matches of the figure's words to Homo sapiens gene names (unchecked): CEBPA, KLF15, MSC, CTNNB1, ALPL, TGFB2, VCAM1, COL1A1

Caption: A working model of the molecular mechanisms of HDACi (e.g., abexinostat) on human skeletal (mesenchymal) stem cell differentiation into adipocytes and osteoblasts. (A): In early adipogenesis, the synergistic interaction of KLF15 and CEBPA induces the expression of PPARγ. PPARγ in turn interacts with CEBPA to produce FABP4 and AdipoQ genes involved in the expression of mature adipocyte phenotype. (B): HDACi-induced conical WNT signaling pathway. WNT interacts with LRP/FZD receptor complexes, which leads to stabilization and increases in the intracellular levels of β-catenin; the latter, in turn, translocates into nucleus and forms a complex with TCF/LEF, inducing osteogenic gene transcription (details are provided in main text). ∗, genes identified from the chromatin immunoprecipitation for H3K9Ac combined with high-throughput DNA sequencing data; $, genes identified from the gene expression microarray data. Abbreviations: BMAD, bone marrow adipocyte; HDACi, histone deacetylase inhibitors.
